Ortholog: phosphoserine phosphatase
KEGG ortholog K25528
Symbol: ysaA
EC: 3.1.3.3

[Reactions catalysed]
* O-Phospho-L-serine + H2O <=> L-Serine + Orthophosphate (R00582)

[Pathways]
* Glycine, serine and threonine metabolism (map00260)
* Methane metabolism (map00680)
* Metabolic pathways (map01100)
* Biosynthesis of secondary metabolites (map01110)
* Carbon metabolism (map01200)
* Biosynthesis of amino acids (map01230)

[Modules]
* Serine biosynthesis, glycerate-3P => serine (M00020)

[Functional classification]
* Enzymes > 3. Hydrolases > 3.1  Acting on ester bonds > 3.1.3  Phosphoric-monoester hydrolases > 3.1.3.3  phosphoserine phosphatase

[Genes in model organisms]
* Bacillus subtilis subsp. subtilis 168: ysaA

[Cross-references]
* COG: COG1011
* GO: 0036424

[References]
* Koo BM et al. Construction and Analysis of Two Genome-Scale Deletion Libraries for Bacillus subtilis. Cell Syst 4:291-305.e7 (2017) doi:10.1016/j.cels.2016.12.013
* Chiba Y et al. Discovery and analysis of a novel type of the serine biosynthetic enzyme phosphoserine phosphatase in Thermus thermophilus. FEBS J 286:726-736 (2019) doi:10.1111/febs.14703
